A drug

Properties:
- Formula: C20H26N2O5S2
- Exact mass: 438.1283
- Mol weight: 438.57

Efficacy:
- Antihypertensive, Angiotensin-converting enzyme inhibitor

Targets:
- ACE (CD143)

Pathways of the targets:
- Renin-angiotensin system (hsa04614)

Interactions:
- Drug interaction

Class:
- Cardiovascular agent
- DG01925  Renin-angiotensin system inhibitor
- DG01501  Angiotensin-converting enzyme inhibitor
- DG03231  Antihypertensive
- DG01501  Angiotensin-converting enzyme inhibitor

This drug is Spiraprilat (USAN/INN).
KEGG drug D03775

Classification:
- Drug groups > Cardiovascular agent > DG01925  Renin-angiotensin system inhibitor > DG01501  Angiotensin-converting enzyme inhibitor
- Drug groups > Cardiovascular agent > DG03231  Antihypertensive > DG01501  Angiotensin-converting enzyme inhibitor
- Target-based classification of drugs > Peptidases and inhibitors > Metallo peptidases > Family M2 > ACE (CD143)

Cross-references:
- CAS: 83602-05-5
- PubChem: 17397864
- LigandBox: D03775
- NIKKAJI: J258.533B
